Pathway figure: De Novo Transcriptome Analysis Provides Insights into Immune Related Genes and the RIG-I-Like Receptor Signaling Pathway in the Freshwater Planarian (Dugesia japonica)
Paper: De Novo Transcriptome Analysis Provides Insights into Immune Related Genes and the RIG-I-Like Receptor Signaling Pathway in the Freshwater Planarian (Dugesia japonica). Qiuxiang Pang, et al. PLoS One. 2016;11(3):e0151597. PMC4795655, F4
Automatic matches of the figure's words to Homo sapiens gene names (unchecked): RIGI, TRAF2, TRAF6, TRAF3, TBK1, IRF3, IRF7

Caption: . RIG-I mediated signal transduction pathway.
